MNXR108828: 2,4-dichloro-2,5-dihydro-5-oxofuran-2-acetate lyase (decyclizing)

Reaction: H(+) (MNXM1) + (2E,4E)-2,4-dichloromuconate (MNXM2464) = 2-(2,4-dichloro-5-oxo-2,5-dihydrofuryl)acetate (MNXM4268)
Mass and charge balanced.
Compounds:
- H(+) (MNXM1; mnx:PROTON), H, charge 1, SMILES [H+]
- (2E,4E)-2,4-dichloromuconate (MNXM2464; chebi:11438), C6H2Cl2O4, charge -2, SMILES O=C([O-])/C=C(Cl)\C=C(\Cl)C(=O)[O-]
- 2-(2,4-dichloro-5-oxo-2,5-dihydrofuryl)acetate (MNXM4268; chebi:57641), C6H3Cl2O4, charge -1, SMILES O=C([O-])CC1(Cl)C=C(Cl)C(=O)O1
EC numbers: 5.5.1.11 (dichloromuconate cycloisomerase)

The same reaction in each source database:
- KEGG R04345 (2,4-dichloro-2,5-dihydro-5-oxofuran-2-acetate lyase (decyclizing)): 2,4-Dichloro-2,5-dihydro-5-oxofuran-2-acetate <=> 2,4-Dichloro-cis,cis-muconate
- MetaCyc RXN-9856: 2,4-dichloro-2,5-dihydro-5-oxofuran-2-acetate <= H+ + 2,4-dichloro-cis,cis-muconate
- Rhea 17437: 2-(2,4-dichloro-5-oxo-2,5-dihydrofuryl)acetate = (2E,4E)-2,4-dichloromuconate + H(+)
- ModelSEED rxn03018 (2,4-Dichloro-2,5-dihydro-5-oxofuran-2-acetate lyase (decyclizing); 2,4-dichloro-2,5-dihydro-5-oxofuran-2-acetate lyase (decyclizing); R04345; dichloromuconate cycloisomerase): 3,5-Dichloro-2,5-dihydro-2-oxofuran-5-acetate = H+ + 2,4-Dichloro-cis,cis-muconate
